# GalNAcDSLc4
KEGG glycan G00189
Also called: IV4GalNAc,IV3NeuAc,III6NeuAc-Lc4cer; (Gal)2 (GalNAc)1 (Glc)1 (GlcNAc)1 (Neu5Ac)2 (Cer)1

[Properties]
- Mass: 1475.3 (Cer)
- Composition: (Gal)2 (GalNAc)1 (Glc)1 (GlcNAc)1 (Neu5Ac)2 (Cer)1

[Classification]
- Cancer-associated carbohydrates [br08441.html] > Glycosphingolipid

[Cross-references]
- GlyTouCan: G08324IQ
- JCGGDB: JCGG-STR007939
- GlycoEpitope: EP0097

[References]
- Ito A et al. A novel ganglioside isolated from renal cell carcinoma. J Biol Chem 276:16695-703 (2001) PMID:11278988
